Ortholog: MFS transporter, DHA1 family, chloramphenicol/florfenicol resistance protein
KEGG ortholog K18552
Symbol: cmlA, cmlB, floR

## Functional classification
- KEGG Orthology (KO) > Brite Hierarchies > Protein families: signaling and cellular processes > Transporters
- KEGG Orthology (KO) > Brite Hierarchies > Protein families: signaling and cellular processes > Antimicrobial resistance genes
- Transporters > Major facilitator superfamily (MFS) > Drug transporters > Drug:H+ antiporter-1 (12 spanner) (DHA1) family
- Antimicrobial resistance genes > Gene variants > Phenicol resistance genes > Transporters
- Antimicrobial resistance: KEGG signatures [br01600.html] > Signature KOs for antimicrobial resistance

## Cross-references
- COG: COG0477 COG2814
- TC: 2.A.1.2.3

## References
- Bissonnette L et al. Characterization of the nonenzymatic chloramphenicol resistance (cmlA) gene of the In4 integron of Tn1696: similarity of the product to transmembrane transport proteins. J Bacteriol 173:4493-502 (1991) PMID:1648560
- Briggs CE and Fratamico PM. Molecular characterization of an antibiotic resistance gene cluster of Salmonella typhimurium DT104. Antimicrob Agents Chemother 43:846-9 (1999) doi:10.1128/AAC.43.4.846
- Kadlec K et al. Efflux-mediated resistance to florfenicol and/or chloramphenicol in Bordetella bronchiseptica: identification of a novel chloramphenicol exporter. J Antimicrob Chemother 59:191-6 (2007) doi:10.1093/jac/dkl498
- Roberts MC et al. Erratum: Acquired antibiotic resistance genes: an overview. Front Microbiol 3:384 (2012) doi:10.3389/fmicb.2012.00384
